Relations of Homo sapiens LAP3 in KEGG, through Pathway Commons
These relations were computed from reaction records, so a cited paper may support only one of the underlying steps.

LAP3 catalyses a step that follows the step catalysed by GCAT; GLDC; GNMT.
LAP3 catalyses a step that precedes the step catalysed by CARS2; GARS1; GCAT; GNMT [PMID 10843803, 11810299, 12675513]; NFS1; PARS2.